TRNA-queuosine biosynthesis in Brucella abortus biovar 1 (strain 9-941)

Class: tRNA modification

Member: S-adenosylmethionine:tRNA ribosyltransferase-isomerase, gene queA (BruAb1_1098), UniProt Q57D45, EC 2.4.99.17
  7-aminomethyl-7-carbaguanosine(34) in tRNA + S-adenosyl-L-methionine = epoxyqueuosine(34) in tRNA + adenine + L-methionine + 2 H(+) [RHEA:32155]
  Location: Cytoplasm
  Evidence for the pathway: by sequence model
Member: NADPH-dependent 7-cyano-7-deazaguanine reductase, gene queF (BruAb1_1189), UniProt Q57CV7, EC 1.7.1.13
  7-aminomethyl-7-carbaguanine + 2 NADP(+) = 7-cyano-7-carbaguanine + 2 NADPH + 3 H(+) [RHEA:13409]
  Location: Cytoplasm
  Evidence for the pathway: by sequence model
